MNXR97913: Carnitine O-palmitoyltransferase

Reaction: (2E)-octadecenoyl-CoA + (R)-carnitine = CoA + (9E)-octadec-9-enoylcarnitine
Mass and charge balanced.
Compounds:
- (2E)-octadecenoyl-CoA (MNXM1104783; chebi:71412), C39H64N7O17P3S, charge -4, SMILES CCCCCCCCCCCCCCC/C=C/C(=O)SCCNC(=O)CCNC(=O)[C@H](O)C(C)(C)COP(=O)([O-])OP(=O)([O-])OC[C@H]1O[C@@H](N2C=NC3=C2N=CN=C3N)[C@H](O)[C@@H]1OP(=O)([O-])[O-]
- (R)-carnitine (MNXM1105737; chebi:16347), C7H15NO3, charge 0, SMILES C[N+](C)(C)C[C@H](O)CC(=O)[O-]
- CoA (MNXM727276; chebi:57287), C21H32N7O16P3S, charge -4, SMILES CC(C)(COP(=O)([O-])OP(=O)([O-])OC[C@H]1O[C@@H](N2C=NC3=C2N=CN=C3N)[C@H](O)[C@@H]1OP(=O)([O-])[O-])[C@@H](O)C(=O)NCCC(=O)NCCS
- (9E)-octadec-9-enoylcarnitine (MNXM8576; chebi:86038), C25H47NO4, charge 0, SMILES CCCCCCCC/C=C/CCCCCCCC(=O)OC(CC(=O)[O-])C[N+](C)(C)C

The same reaction in each source database:
- BiGG ELAIDCPT1 (Carnitine O-palmitoyltransferase): Coenzyme A + Elaidic carnitine = L-Carnitine + Trans-Octadec-2-enoyl-CoA
- BiGG ELAIDCPT2 (Carnitine transferase): L-Carnitine + Trans-Octadec-2-enoyl-CoA = Coenzyme A + Elaidic carnitine
